A KEGG ortholog group

[Functional classification]
KEGG Orthology (KO) > Brite Hierarchies > Protein families: metabolism > Peptidases and inhibitors
Peptidases and inhibitors > Serine peptidases > Family S1: chymotrypsin family

This ortholog is tryptase gamma 1.
KEGG ortholog K09615
Symbol: TPSG1
EC: 3.4.21.-

[Genes in model organisms]
Homo sapiens (human): TPSG1
Mus musculus (house mouse): Tpsg1
Rattus norvegicus (rat): Tpsg1

[References]
Wong GW et al. Identification of a new member of the tryptase family of mouse and human mast cell proteases which possesses a novel COOH-terminal hydrophobic extension. J Biol Chem 274:30784-93 (1999) PMID:10521469
